matairesinol biosynthesis

Organisms with evidence: Podophyllum peltatum, Thuja plicata, Forsythia x intermedia
Source: PlantCyc 17.0

Steps:
1. 2 coniferyl alcohol + hydrogen peroxide => 2 coniferyl alcohol radical + 2 H2O (EC 1.11.1.7; RXN-17352)
   no enzyme is linked to this step in the database
2. 4 coniferyl alcohol + dioxygen => 4 coniferyl alcohol radical + 2 H2O (EC 1.10.3.2; RXN-17351)
   no enzyme is linked to this step in the database
3. 2 coniferyl alcohol radical => (+)-pinoresinol (EC 1.10.3.-; RXN-8677)
   enzyme: dirigent protein [Forsythia x intermedia], gene not recorded; activated by ammonium persulfate; evidence: PMID 8994027, 10074466, 12135368, 14992596, 11423139. Note: The unique protein that mediates the regio- and stereospecificity of bimolecular phenoxy radical coupling to generate oligomeric lignans and polymeric lignins has been identified and characterized in Forsythia x intermedia. The protein itself does not express any catalytic activity and serves only to bind and orientate the coniferyl alcohol-derived free radicals. Therefore the protein has been coined 'dirigent protein' (DP). The generation of the immediate substrate radicals for DP is realized by unspecific oxidases and/or laccases and particular oxidants such as ammonium peroxydisulfate, and FMN radical generating systems. The cDNA encoding for this protein (PSD_FI1) was isolated from forsythia, recombinant expressed in a eukaryotic Spodoptera frugiperda/baculovirus system and its molecular function to bind and coordinate coniferyl alcohol radicals to form (+)-pinoresinol confirmed. The functional protein is a homodimer of 49.5 kDa with a predominantly β-sheet structure. The monomer elutes with a molecular weight of 18.3 kDa but is posttranslational glycosylated resulting in a native molecular weight of 26 kDa. The protein is rather specific for E-coniferyl alcohol and does not accept p-coumaryl alcohol or sinapyl alcohol and derivative radicals thereof. The protein is predominantly expressed in lignifying tissues which are established as sites for initiation of macromolecular lignin biosynthesis. The dirigent protein is not limited to the formation of lignans but has been found to be involved in other biosyntheses of various phenolics employing corresponding radicals. Therefore, DP's are considered as a protein family with unique features not found in other protein classes. Because of the rather complex reaction mechanism the Km values determined for the formation of the (+)-pinoresinol enantiomer are probably more apparent as the actual rate-limiting processes had not yet been determined. The kinetic parameters obtained in studies with E-coniferyl alcohol radicals and DP point to the mechanism of directed radical-radical coupling with two coniferyl alcohol radical substrates bound per protein dimer, hence favoring the 8,8'-linkage of the two si-si faces of each substrate molecule.
   follows step 1
4. H+ + (+)-pinoresinol + NADPH => (+)-lariciresinol + NADP+ (EC 1.23.1.1; RXN-8678)
   enzyme: (+)-pinoresinol/(-)-lariciresinol reductase [Linum perenne], encoded by PLR; evidence: PMID 17257599. Note: A cDNA clone was isolated from Linum perenne cell cultures. The cDNA was recombinantly expressed in E.coli and characterized for biochemical properties. The gene encodes a protein sequence identical to pinoresinol–lariciresinol reductase (PLR) from species that accumulate the arylnapthalene justicidin B. This PLR was unique in that it preferred (+)-pinoresinol in the first step and in the second step it preferred (-)-lariciresinol thus possessing opposing enantiopsecificity.
   enzyme: (+)-pinoresinol/(+)-lariciresinol reductase [Forsythia x intermedia], encoded by G-9897; evidence: PMID 2222424, 8262939, 8910615, 13129921, 10066819. Note: The bifunctional enzyme catalyzing the enantioselective reduction of (+)-pinoresinol/(+)-lariciresinol to form (-)-secoisolaricinol, i.e. (+)-pinoresinol/(+)-lariciresinol reductase (PLR) has been identified and characterized in detail in Forsythia x intermedia. Experimental evidence suggests the existence of two closely related isomers with (almost) identical physico-chemical properties, kinetic parameters and reaction mechanism. The PLR functions in a markedly stereospecific manner, abstracting the pro-R-hydrogen of NADPH which is than replaced by the incoming hydride at C-7/C-7' in the lignan product. The substrate-binding pocket is very specific as deduced from the crystal structure of the protein and small amino acid substitutions of this pocket allow employing antipodal enantiomers. The gene encoding the PLR has been isolated and its molecular function verified by heterologous expression in E. coli. The PLR proteins have been compared with closely related enzyme classes such as phenylcoumaran benzylic ether reductase and isoflavone reductase catalyzing similar reaction types. The evolutionary relationship between those three classes has been discussed suggesting that the less specific (regiospecific) phenylcoumaran benzylic ether reductase represents the progenitors of the other two classes expressing the higher (enantiospecific) discrimination towards their substrates.
5. (+)-lariciresinol + NADPH + H+ => (-)-secoisolariciresinol + NADP+ (EC 1.23.1.2; RXN-8679)
   enzyme: (+)-pinoresinol/(+)-lariciresinol reductase [Forsythia x intermedia], encoded by G-9897; evidence: PMID 2222424, 8262939, 8910615, 13129921, 10066819. Note: The bifunctional enzyme catalyzing the enantioselective reduction of (+)-pinoresinol/(+)-lariciresinol to form (-)-secoisolaricinol, i.e. (+)-pinoresinol/(+)-lariciresinol reductase (PLR) has been identified and characterized in detail in Forsythia x intermedia. Experimental evidence suggests the existence of two closely related isomers with (almost) identical physico-chemical properties, kinetic parameters and reaction mechanism. The PLR functions in a markedly stereospecific manner, abstracting the pro-R-hydrogen of NADPH which is than replaced by the incoming hydride at C-7/C-7' in the lignan product. The substrate-binding pocket is very specific as deduced from the crystal structure of the protein and small amino acid substitutions of this pocket allow employing antipodal enantiomers. The gene encoding the PLR has been isolated and its molecular function verified by heterologous expression in E. coli. The PLR proteins have been compared with closely related enzyme classes such as phenylcoumaran benzylic ether reductase and isoflavone reductase catalyzing similar reaction types. The evolutionary relationship between those three classes has been discussed suggesting that the less specific (regiospecific) phenylcoumaran benzylic ether reductase represents the progenitors of the other two classes expressing the higher (enantiospecific) discrimination towards their substrates.
6. (-)-secoisolariciresinol + NAD+ => H+ + (3R,4R)-3,4-bis(4-hydroxy-3-methoxybenzyl)tetrahydro-2-furanol + NADH (EC 1.1.1; RXN-8680)
   enzyme: (-)-secoisolariciresinol dehydrogenase [Forsythia x intermedia], encoded by G-9899; evidence: PMID 2037574, 11278426, 15653677, 16493463. Note: The enzymatic activity catalyzing the enantiospecific turnover of (-)-secoisolariciresinol to (-)-matairesinol has been identified in Forsythia x intermedia and the enzyme, i.e. (-)-secoisolariciresinol dehydrogenase (SDH) characterized in detail. The corresponding gene (SDH_Fi321) was cloned and recombinant expressed in E. coli. The molecular function of the purified native and recombinant protein was confirmed through enzyme assays, both demonstrating that the enantiospecific conversion of (-)-secoisolariciresinol to (-)-matairesinol proceeds via the intermediary (-)-lactol. It appears that the protein is a homotetramer of about 32 kDa. The reaction mechanism was investigated in detail by means of the crystallized protein. It was demonstrated that each monomer possesses a highly conserved catalytic triad that contains a strictly conserved tyrosine residue. The importance of those residues have been verified by site-directed mutagenesis, showing that Tyr167 and Lys171 are essential for the catalytic activity while replacement of Ser153 resulted in the (diminished) formation of the (-)-lactol intermediate but not the final product (-)-matairesinol.
   enzyme: (-)-secoisolariciresinol dehydrogenase [Podophyllum peltatum], encoded by G-9900; evidence: PMID 11278426, 15653677, 16493463. Note: The gene (SDH_Pp7) encoding the enzyme that catalyzes the enantiospecific turnover of (-)-secoisolariciresinol to (-)-matairesinol, i.e. (-)-secoisolariciresinol dehydrogenase (SDH) has been isolated from Podophyllum peltatumM.i<. The protein was recombinant expressed in E. coli determining some kinetic parameters. The molecular function of the purified recombinant protein was confirmed through enzyme assays, demonstrating that the enantiospecific conversion of (-)-secoisolariciresinol to (-)-matairesinol proceeds via the intermediary (-)-lactol. It appears that the protein is a homotetramer of about 32 kDa. The reaction mechanism was investigated in detail by means of the crystallized protein. It was demonstrated that each monomer possesses a highly conserved catalytic triad that contains a strictly conserved tyrosine residue. The importance of those residues have been verified by site-directed mutagenesis, showing that Tyr167 and Lys171 are essential for the catalytic activity while replacement of Ser153 resulted in the (diminished) formation of the (-)-lactol intermediate but not the final product (-)-matairesinol.
7. (3R,4R)-3,4-bis(4-hydroxy-3-methoxybenzyl)tetrahydro-2-furanol + NAD+ => H+ + (-)-matairesinol + NADH (EC 1.1.1.-; RXN-8681)
   enzyme: (-)-secoisolariciresinol dehydrogenase [Forsythia x intermedia], encoded by G-9899; evidence: PMID 2037574, 11278426, 15653677, 16493463. Note: The enzymatic activity catalyzing the enantiospecific turnover of (-)-secoisolariciresinol to (-)-matairesinol has been identified in Forsythia x intermedia and the enzyme, i.e. (-)-secoisolariciresinol dehydrogenase (SDH) characterized in detail. The corresponding gene (SDH_Fi321) was cloned and recombinant expressed in E. coli. The molecular function of the purified native and recombinant protein was confirmed through enzyme assays, both demonstrating that the enantiospecific conversion of (-)-secoisolariciresinol to (-)-matairesinol proceeds via the intermediary (-)-lactol. It appears that the protein is a homotetramer of about 32 kDa. The reaction mechanism was investigated in detail by means of the crystallized protein. It was demonstrated that each monomer possesses a highly conserved catalytic triad that contains a strictly conserved tyrosine residue. The importance of those residues have been verified by site-directed mutagenesis, showing that Tyr167 and Lys171 are essential for the catalytic activity while replacement of Ser153 resulted in the (diminished) formation of the (-)-lactol intermediate but not the final product (-)-matairesinol.
   enzyme: (-)-secoisolariciresinol dehydrogenase [Podophyllum peltatum], encoded by G-9900; evidence: PMID 11278426, 15653677, 16493463. Note: The gene (SDH_Pp7) encoding the enzyme that catalyzes the enantiospecific turnover of (-)-secoisolariciresinol to (-)-matairesinol, i.e. (-)-secoisolariciresinol dehydrogenase (SDH) has been isolated from Podophyllum peltatumM.i<. The protein was recombinant expressed in E. coli determining some kinetic parameters. The molecular function of the purified recombinant protein was confirmed through enzyme assays, demonstrating that the enantiospecific conversion of (-)-secoisolariciresinol to (-)-matairesinol proceeds via the intermediary (-)-lactol. It appears that the protein is a homotetramer of about 32 kDa. The reaction mechanism was investigated in detail by means of the crystallized protein. It was demonstrated that each monomer possesses a highly conserved catalytic triad that contains a strictly conserved tyrosine residue. The importance of those residues have been verified by site-directed mutagenesis, showing that Tyr167 and Lys171 are essential for the catalytic activity while replacement of Ser153 resulted in the (diminished) formation of the (-)-lactol intermediate but not the final product (-)-matairesinol.
8. 2 coniferyl alcohol radical => (-)-pinoresinol (RXN-17353)
   no enzyme is linked to this step in the database
   follows step 2, 1
9. (-)-pinoresinol + NADPH + H+ => (-)-lariciresinol + NADP+ (EC 1.23.1.3; RXN-8683)
   enzyme: (+)-pinoresinol/(+)-lariciresinol reductase [Thuja plicata], gene not recorded; evidence: PMID 8910615, 13129921, 9872995. Note: Two distinct enzyme classes of (+)-pinoresinol/(+)-lariciresinol reductase (PLR) have been identified in Thuja plicata. One class reduces the enantiomers (+)-pinoresinol/(+)-laricinol to form (-)-secoisolaricinol (PLR_Tp2), hence acting in the same manner as the PLR from Forsythia x intermedia while the other class of bifunctional enzymes engenders the formation of the opposite enantiomer (+)-secoisolariciresinol from (-)-pinoresinol/(-)-lariciresinol intermediates (PLR_Tp1). The substrate-binding pocket is very specific as deduced from the crystal structure of the protein and small amino acid substitutions of this pocket allow employing antipodal enantiomers. Both enzyme classes therefore can use the corresponding opposite enantiomer to generate the various types of plicatic acid derived lignans found in the heartwood of the western red cedar.
10. (-)-lariciresinol + NADPH + H+ => (+)-secoisolariciresinol + NADP+ (EC 1.23.1.4; RXN-8684)
   enzyme: (+)-pinoresinol/(-)-lariciresinol reductase [Linum perenne], encoded by PLR; evidence: PMID 17257599. Note: A cDNA clone was isolated from Linum perenne cell cultures. The cDNA was recombinantly expressed in E.coli and characterized for biochemical properties. The gene encodes a protein sequence identical to pinoresinol–lariciresinol reductase (PLR) from species that accumulate the arylnapthalene justicidin B. This PLR was unique in that it preferred (+)-pinoresinol in the first step and in the second step it preferred (-)-lariciresinol thus possessing opposing enantiopsecificity.
   enzyme: (+)-pinoresinol/(+)-lariciresinol reductase [Thuja plicata], gene not recorded; evidence: PMID 8910615, 13129921, 9872995. Note: Two distinct enzyme classes of (+)-pinoresinol/(+)-lariciresinol reductase (PLR) have been identified in Thuja plicata. One class reduces the enantiomers (+)-pinoresinol/(+)-laricinol to form (-)-secoisolaricinol (PLR_Tp2), hence acting in the same manner as the PLR from Forsythia x intermedia while the other class of bifunctional enzymes engenders the formation of the opposite enantiomer (+)-secoisolariciresinol from (-)-pinoresinol/(-)-lariciresinol intermediates (PLR_Tp1). The substrate-binding pocket is very specific as deduced from the crystal structure of the protein and small amino acid substitutions of this pocket allow employing antipodal enantiomers. Both enzyme classes therefore can use the corresponding opposite enantiomer to generate the various types of plicatic acid derived lignans found in the heartwood of the western red cedar.

Genes (4): PLR, G-9897, G-9899, G-9900

Identifier: PWY-5466
Pathway class: Lignan Biosynthesis
Linked pathways: (+)-pinoresinol -> sesamin biosynthesis; coniferyl alcohol -> monolignol biosynthesis
Expected taxonomic range: Viridiplantae; Mammalia
References: PMID 11423139, 14995053, 10800470, 16311631, 15377220, 8994027, 12359517, 10859176, 12135368, 14992596, 8910615, 9872995, 15949826, 2037574, 11278426, 15653677, 16493463, 16023845

Summary:
General background: Lignans are a group of dimeric and/or oligomeric plant natural compounds of phenylpropanoid origin. They represent a structurally highly diverse compound class that is characterized by a 8,8'-linkage found in the C6-C3 dimers of coniferyl alcohol or other cinnamoyl alcohols although other interunit linkages (e.g. 8-5', 8-O-4) may also occur. Lignans and lignins are biosynthesized in two major branches which descend from the phenylpropanoid pathway. During the conquest of land this pathway has been substantially advanced with consequences for derivative biosyntheses such as for lignins/lignans, hydrolyzable and condensed tannins and flavonoids. Lignans are widespread among the plant kingdom but have not been found in aquatic plants such as algae indicating their crucial contribution to adaptation and fitness of terrestrial plants [PMID 11423139]. The structural biopolymers lignins and lignans accomplish different tasks in plants, lignins are involved in structural support and lignans have been attributed to protection and defense as their primary physiological functions. Taken together lignins and lignans count for about 30% of carbon in vascular plants. Beside their recognized functions as defense compounds in plants some lignans have attracted the attention of scientists because of their application in medicine and human health. Lignans possess most effective health protective and curative properties and have been employed as antioxidants [PMID 14995053], anti-carcinogenic agents [PMID 10800470] [PMID 16311631] and phytoestrogens [PMID 15377220]. Lignans can be subdivided into several structural subfamilies. The matairesinol pathway is an excellent example for a pathway that not only contains several types of lignans but also gives rise to other lignan subfamilies. (+)-pinoresinol (a furofuran) is sequentially converted to (+)-lariciresinol (a benzylaryltetrahydrofuran), (-)-secoisolariciresinol (a dibenzylbutane) and (-)-matairesinol (a dibenzylbutyrolactone) which is an intermediate in the biosynthetic route towards podophyllotoxin (an aryltetrahydronaphthalene) (compare 6-methoxypodophyllotoxin biosynthesis). About the pathway: Most lignans are optically active which results from the stereo-specific linkage that builds the various dimers. The unique protein that mediates the regio- and stereospecificity of bimolecular phenoxy radical coupling to generate oligomeric lignans and polymeric lignins has been identified and characterized [PMID 8994027]. It could be demonstrated that this protein forms a multigene family in plants [PMID 12359517] which are not limited to the formation of lignans but has been found to be involved in other biosyntheses of various phenolics employing corresponding radicals. The protein named 'dirigent protein' (DP) does not express any catalytic activity and serves only to bind and orientate the coniferyl alcohol-derived free radicals [PMID 10859176] [PMID 16023845]. The first step of the biosynthesis therefore includes two proteins, one enzyme which may be a unspecific oxidase and/or laccase and the dirigent protein mediating the radical-radical coupling with two coniferyl alcohol radical substrates [PMID 12135368] [PMID 14992596]. Two distinct enzyme classes of (+)-pinoresinol/(+)-lariciresinol reductase (PLR) have been identified that catalyze the second step in the matairesinol biosynthesis. Those enzymes are bifunctional and catalyze the enantioselective reduction of (+)-pinoresinol and (+)-lariciresinol towards (-)-secoisolaricinol as discovered in Forsythia [PMID 8910615] - left branch of the pathway- or engenders the formation of the opposite enantiomer (+)-secoisolariciresinol from (-)-pinoresinol and (-)-lariciresinol intermediates as demonstrated in western red cedar [PMID 9872995] - right branch of the pathway. Those enantiospecific enzymes have also been found in different species of the same genus [PMID 15949826]. Another bifunctional enzyme, i.e. (-)-secoisolariciresinol dehydrogenase (SDH) affords the formation of (-)-matairesinol [PMID 2037574] via the stable intermediate (-)-lactol [PMID 11278426]. The reaction mechanism was investigated in detail by means of the crystallized protein and it was shown that a catalytic triad with a strictly conserved tyrosine residue [PMID 15653677] was essential for catalytic activity [PMID 16493463].
